Pathway figure: Interplay between cell contacts, the cytoskeletal network, and the transcription factors c-Jun and GR
Paper: The Cytoskeletal Network Controls c-Jun Expression and Glucocorticoid Receptor Transcriptional Activity in an Antagonistic and Cell-Type-Specific Manner. Anat Oren, et al. Mol Cell Biol. 1999 Mar;19(3):1742-1750. PMC83967, F9
Candidate Homo sapiens genes, from OCR of the figure and alias matching: JUN, MAPK8, MAPK9, MAPK10, MAPK14, MAPK11, MAPK13, MAPK12, TKTL1

Caption: Interplay between cell contacts, the cytoskeletal network, and the transcription factors c-Jun and GR. (A) Cell-to-cell contacts within the intact tissue, which are mediated by adhesion molecules (black boxes), render the growth factor receptors inactive and/or maintain the existence of a specific cytoskeletal architecture (gray ovals) which locks components of the c-Jun signaling pathway (X) in an inactive conformation. Under these conditions the level of c-Jun is low (downward arrowhead) and GR activity is high (upward arrowhead), capable of inducing the transcription of target genes. (B) Disruption of cell contacts or depolymerization of the cytoskeleton removes the restraint, thereby facilitating signal transduction. This results in an increase in c-Jun and repression of GR transcriptional activity.
